Organism: Escherichia coli K-12 MG1655
Source: ECMDB

## Reactions of these enzymes among the pathway's metabolites
1. 2-(1,2-Epoxy-1,2-dihydrophenyl)acetyl-CoA <=> 2-Oxepin-2(3H)-ylideneacetyl-CoA; enzyme: Probable enoyl-CoA hydratase paaG (paaG)

## Proteins
3-ketoacyl-CoA thiolase (fadA, b3845, P21151); 3-ketoacyl-CoA thiolase_ (fadI, b2342, P76503); 3-oxoacyl-[acyl-carrier-protein] reductase (fabG, b1093, P0AEK2); Acyl-CoA thioester hydrolase YciA (yciA, b1253, P0A8Z0); Acyl-CoA thioesterase 2 (tesB, b0452, P0AGG2); Acyl-CoA thioesterase I (tesA, b0494, P0ADA1); Fatty acid oxidation complex subunit alpha (fadB, b3846, P21177); Fatty acid oxidation complex subunit alpha_ (fadJ, b2341, P77399); Probable enoyl-CoA hydratase paaF (paaF, b1393, P76082); Probable enoyl-CoA hydratase paaG (paaG, b1394, P77467)

## Metabolites
(3R)-3-Hydroxyacyl-[acyl-carrier protein]; 2-(1,2-Epoxy-1,2-dihydrophenyl)acetyl-CoA; 2-Oxepin-2(3H)-ylideneacetyl-CoA; 3-Oxoacyl-CoA; 3-Oxoacyl-[acyl-carrier protein]; Acetyl-CoA; Carboxylate; Coenzyme A; Glycerophosphocholine; Hydrogen ion; NADP; NADPH; Palmitic acid; Palmityl-CoA; Water; alpha-Linolenic acid; trans-2,3-Dehydroacyl-CoA

Pathway: Biosynthesis of unsaturated fatty acids (ec01040)